Pathway figure: Real-time carbon allocation into biogenic volatile organic compounds (BVOCs) and respiratory carbon dioxide (CO2) traced by PTR-TOF-MS, 13CO2 laser spectroscopy and 13C-pyruvate labelling
Paper: Real-time carbon allocation into biogenic volatile organic compounds (BVOCs) and respiratory carbon dioxide (CO2) traced by PTR-TOF-MS, 13CO2 laser spectroscopy and 13C-pyruvate labelling. Lukas Fasbender, et al. PLoS One. 2018;13(9):e0204398. PMC6155514, F5
Candidate Homo sapiens genes, from OCR of the figure and alias matching: PDC, KLHL27, LOX

Caption: Emission rates are given for BVOCs in bold. Bold orange indicates the compounds were we report labelling. Blue arrows symbolize a transfer of the [1-13C]-PYR atom and red arrows symbolize a transfer of the [2-13C]-PYR atom. Dashed arrows symbolize an unclear metabolic pathway. ALDH, aldehyde dehydrogenase; CoA, coenzyme A; DMAPP, dimethylallyl diphosphate; GA-3P, glyceraldehyde-3-phosphate; GPP, geranyl diphosphate; IPP, isopentenyl diphosphate; LOX, lipoxygenase; MEP, 2-C-methyl-D-erythritol 4-phosphate; MVA, mevalonate; PDC, pyruvate decarboxylase; PDH, pyruvate dehydrogenase; PEP, phosphoenolpyruvate; Phe, phenylalanine.
